# NCAPG2 (non-SMC condensin II complex subunit G2)

Organism: Homo sapiens
Source: CollecTRI2
Regulator class: candidate transcription cofactor
Content: signed links from curated resources and from text mining of abstracts (ExTRI2); counts in brackets are statements of an increase or a decrease

Activated targets (5):
- CCNB1 (cyclin B1): ExTRI2; PMID 27862966
- CDK1 (cyclin dependent kinase 1): ExTRI2; PMID 27862966
- LCK (LCK proto-oncogene, Src family tyrosine kinase): ExTRI2 (2 up, 0 down); PMID 11278409
- MYC (MYC proto-oncogene, bHLH transcription factor): ExTRI2; PMID 38166947
- STAT3 (signal transducer and activator of transcription 3): ExTRI2; PMID 36265182

Repressed targets (2):
- CDKN1A (cyclin dependent kinase inhibitor 1A): ExTRI2; PMID 27862966
- DCTN6 (dynactin subunit 6): ExTRI2; PMID 27862966
